Pathway: XMP biosynthesis via salvage pathway
Organism: Pseudomonas paraeruginosa (strain DSM 24068 / PA7) (Pseudomonas aeruginosa (strain PA7))

Class: Purine metabolism

Sub-pathway: XMP from xanthine
Step 1 of 1: Xanthine phosphoribosyltransferase, gene xpt (PSPA7_6072), UniProt A6VEA3, EC 2.4.2.22
  XMP + diphosphate = xanthine + 5-phospho-alpha-D-ribose 1-diphosphate [RHEA:10800]
  Location: Cytoplasm
  Evidence for the pathway: by sequence model
